decamethrin
Anopheles arabiensis, Comparative Toxicogenomics Database, MeSH C017180

Interactions in context:
- GSTS1 mRNA results in decreased susceptibility to decamethrin (PMID 18179425)
- SOD2 mRNA results in decreased susceptibility to decamethrin (PMID 18179425)
- SOD3 mRNA results in decreased susceptibility to decamethrin (PMID 18179425)
